Pathway figure: Metabolic Analysis of the Development of the Plant-Parasitic Cyst Nematodes Heterodera schachtii and Heterodera trifolii by Capillary Electrophoresis Time-of-Flight Mass Spectrometry
Paper: Metabolic Analysis of the Development of the Plant-Parasitic Cyst Nematodes Heterodera schachtii and Heterodera trifolii by Capillary Electrophoresis Time-of-Flight Mass Spectrometry. Awraris Derbie Assefa, et al. Int J Mol Sci. 2021 Oct;22(19):10488. PMC8508704, F1

Caption: Integrated superimposed metabolic pathway map. Carbohydrate metabolism (1); purine metabolism (2,3); glycolysis and gluconeogenesis metabolism (4); pyrimidine metabolism (5); TCA cycle to store energy (6); TCA cycle for energy conversion: β-oxidation and BCAA metabolism (7); aromatic amino acid metabolism-phenylalanine and tyrosine (8); choline metabolism and methionine salvage (9); glutamate metabolism and urea cycle (10); and aromatic amino acid metabolism- tryptophan (11). The bars/lines represent peak areas of metabolites in H. schachtii egg (blue), H. schachtii juvenile 2 (red), H. schachtii female (green), H. trifolii egg (orange), H. trifolii juvenile 2 (mazarine), H. trifolii female (purple), respectively. Boxes with no bars indicate metabolites not detected. Refer for the abbreviations.
